Reaction: NAD+ + myo-Inositol <-> NADH + H+ + 2,4,6/3,5-Pentahydroxycyclohexanone (SABIO-RK)

Bacillus subtilis: inositol 2-dehydrogenase (EC 1.1.1.18), iolG (P26935). Source: Purification and properties of Bacillus subtilis inositol dehydrogenase (PMID 112095).
  NAD+ + myo-Inositol => 2,4,6/3,5-Pentahydroxycyclohexanone + NADH + H+; pH 9, 25 °C; Km(myo-Inositol) 0.0182 ± 0.0024 M, concentration(myo-Inositol) 0.001 to 0.04 M, concentration(unknown compound) 0.005 mg/ml, Vmax 0.00035 ± 3e-05 mol s^-1 g^-1, concentration(NAD+) 0.0005 M
  myo-Inositol + NAD+ => H+ + 2,4,6/3,5-Pentahydroxycyclohexanone + NADH; pH 9, 25 °C; concentration(myo-Inositol) 0.04 M, concentration(unknown compound) 0.005 mg/ml, Km(NAD+) 0.00023 ± 2e-05 M, Vmax 0.0003333 ± 2.833e-05 mol s^-1 g^-1
  H+ + NADH + 2,4,6/3,5-Pentahydroxycyclohexanone => myo-Inositol + NAD+; pH 7, 25 °C; Km(2,4,6/3,5-Pentahydroxycyclohexanone) 0.00161 ± 0.00012 M, concentration(NADH) 0.0001 M, concentration(unknown compound) 0.005 mg/ml, Vmax 0.0006867 ± 5.167e-05 mol s^-1 g^-1
  2,4,6/3,5-Pentahydroxycyclohexanone + NADH + H+ => NAD+ + myo-Inositol; pH 7, 25 °C; Vmax 0.0007 ± 8.667e-05 mol s^-1 g^-1, concentration(2,4,6/3,5-Pentahydroxycyclohexanone) 0.005 M, concentration(unknown compound) 0.005 mg/ml, Km(NADH) 3.6e-05 ± 1e-05 M
Bacillus subtilis: inositol 2-dehydrogenase (EC 1.1.1.18), iolG (P26935). Source: Probing the promiscuous active site of myo-inositol dehydrogenase using synthetic substrates, homology modeling, and active site modification (PMID 17539607).
  NAD+ + myo-Inositol => NADH + 2,4,6/3,5-Pentahydroxycyclohexanone + H+; rate law Ordered Bi Bi; recombinant; pH 9, 25 °C; Km(NAD+) 8e-05 ± 1e-05 M, Km(myo-Inositol) 0.0044 ± 0.0005 M, kcat/Km(myo-Inositol) 1.3e+04 ± 2000 M^-1 s^-1, concentration(unknown compound) 0.0004 ± 0.0001 mg/ml, kcat 58 ± 1 s^-1
  NAD+ + myo-Inositol => H+ + 2,4,6/3,5-Pentahydroxycyclohexanone + NADH
  NAD+ + myo-Inositol => H+ + NADH + 2,4,6/3,5-Pentahydroxycyclohexanone
  NAD+ + myo-Inositol => 2,4,6/3,5-Pentahydroxycyclohexanone + NADH + H+
  myo-Inositol + NAD+ => H+ + 2,4,6/3,5-Pentahydroxycyclohexanone + NADH
  myo-Inositol + NAD+ => 2,4,6/3,5-Pentahydroxycyclohexanone + H+ + NADH
  myo-Inositol + NAD+ => NADH + H+ + 2,4,6/3,5-Pentahydroxycyclohexanone